A drug

Properties:
Formula: C15H15ClN2O4S
Exact mass: 354.0441
Mol weight: 354.81

Efficacy:
Antihypertensive, Diuretic

Class:
Cardiovascular agent
DG03231  Antihypertensive
DG02992  Thiazide related diuretic
DG01690  Sulfonamide diuretic
DG02992  Thiazide related diuretic

The drug described above: Xipamide (USAN)
KEGG drug D06341

Classification:
Anatomical Therapeutic Chemical (ATC) classification > C CARDIOVASCULAR SYSTEM > C03 DIURETICS > C03B LOW-CEILING DIURETICS, EXCL. THIAZIDES > C03BA Sulfonamides, plain > C03BA10 Xipamide
Drug groups > Cardiovascular agent > DG03231  Antihypertensive > DG02992  Thiazide related diuretic
Drug groups > Cardiovascular agent > DG01690  Sulfonamide diuretic > DG02992  Thiazide related diuretic

Comment:
Sulfonamide derivative
ATC code: C03BA10

Cross-references:
CAS: 14293-44-8
PubChem: 47207998
LigandBox: D06341
J-GLOBAL: J8.494H
